treconorin biosynthetic gene cluster (FunBGCs FBGC00682)

Organism: Trichoderma simmonsii GH-Sj1
Core enzymes: HR-PKS

Genes, in cluster order
- Ts_treG (H0G86_012461; QYT05567.1; 501 aa, +): cytochrome P450 monooxygenase Ts_TreG
- Ts_treF (H0G86_012460; QYT05566.1; 287 aa, +): methyltransferase Ts_TreF
- Ts_treA (H0G86_012459; QYT05565.1; 2644 aa, -): polyketide synthase Ts_TreA
- Ts_treB (H0G86_012458; QYT05564.1; 533 aa, +): cytochrome P450 monooxygenase Ts_TreB
- Ts_treC (H0G86_012457; QYT05563.1; 289 aa, -): alpha/beta hydrolase Ts_TreC
- Ts_treD (H0G86_012456; QYT05562.1; 355 aa, +): epoxide hydrolase Ts_TreD
- Ts_treE (H0G86_012455; QYT05561.1; 586 aa, +): alpha-glucosidase Ts_TreE

References: PMID 37948671, doi:10.1021/jacs.3c10179